# A2A864
Organism: Mus musculus

Ligands in cell-cell communication lists:
- Dusp18 (Dual specificity protein phosphatase 18): listed by OmniPath ligrecextra; stimulation; PMID 10842354
- F8VQJ3: listed by OmniPath ligrecextra; stimulation; PMID 7721947, 10671376, 11733063, 32196115, 7699012
- G5E874: listed by OmniPath ligrecextra; stimulation; PMID 16413178, 8143784, 12867433, 10842354
- Lama1 (Laminin subunit alpha-1): listed by OmniPath ligrecextra; PMID 32196115, 7699012, 10842354, 7721947
- Lama2 (Laminin subunit alpha-2): listed by OmniPath ligrecextra; stimulation; PMID 32196115, 7721947
- Lama5 (Laminin subunit alpha-5): listed by OmniPath ligrecextra; stimulation; PMID 32196115, 16413178, 10671376, 11733063
- Lamb1 (Laminin subunit beta-1): listed by OmniPath ligrecextra; stimulation; PMID 16413178, 7721947, 11733063, 10842354, 32196115
- Lamb2 (Laminin subunit beta-2): listed by OmniPath ligrecextra; stimulation; PMID 32196115, 16413178, 7721947, 10671376
- Lamb3 (Laminin subunit beta-3): listed by OmniPath ligrecextra; stimulation; PMID 32196115, 16413178, 8143784, 12867433
- Lamc3 (Laminin subunit gamma-3): listed by OmniPath ligrecextra; PMID 32196115